A KEGG ortholog group

Functional classification:
KEGG Orthology (KO) > Brite Hierarchies > Protein families: genetic information processing > Transcription factors
Transcription factors > Eukaryotic type > Helix-turn-helix > Fork head/winged helix other regulators

The ortholog described above: forkhead box protein R
KEGG ortholog K26215
Symbol: FOXR

Genes in model organisms:
Homo sapiens (human): FOXR2, FOXR1
Mus musculus (house mouse): Foxr2
Rattus norvegicus (rat): Foxr2, Foxr1
Danio rerio (zebrafish): foxr1

References:
Mota A et al. FOXR1 regulates stress response pathways and is necessary for proper brain development. PLoS Genet 17:e1009854 (2021) doi:10.1371/journal.pgen.1009854
Li X et al. FOXR2 Interacts with MYC to Promote Its Transcriptional Activities and Tumorigenesis. Cell Rep 16:487-497 (2016) doi:10.1016/j.celrep.2016.06.004
